FKBP1B (Homo sapiens): relations recorded in Comparative Toxicogenomics Database
Gene-to-gene relations here were derived automatically, often by joining two papers through a shared chemical. They need not mean that one gene acts on the other.

FKBP1B has its expression controlled by INS [PMID 28628672]; NOG [PMID 27188386].
FKBP1B has its state changed by CYP2D6 [PMID 12743001, 15541258].
FKBP1B is affected by 17beta-estradiol [PMID 31614463]; 17beta-hydroxy-5alpha-androstan-3-one [PMID 29581250]; 3,4-dichloroaniline [PMID 24172598]; 3-isobutyl-1-methyl-7H-xanthine [PMID 28628672]; 5-aza-2'-deoxycytidine [PMID 17145863]; N(alpha)-methyl-L-tryptophan [PMID 31054353]; Resveratrol [PMID 23557933]; all-trans-retinoic acid [PMID 21934132]; atenolol [PMID 12743001]; benzo[a]pyrene [PMID 27901495]; bisphenol A [PMID 28628672]; bisphenol F [PMID 28628672]; calcitriol [PMID 21592394]; carvedilol [PMID 12743001]; cisplatin [PMID 27392435]; cobalt dichloride [PMID 19320972]; copper(II) sulfate [PMID 19549813]; cyclosporin A [PMID 25562108, 27989131]; dexamethasone [PMID 28628672]; diuron [PMID 24172598]; dorsomorphin [PMID 27188386]; indometacin [PMID 28628672]; metoprolol [PMID 12743001]; nickel sulfate [PMID 16780908]; phenylmercury acetate [PMID 26272509, 27188386].
FKBP1B is affected by propanal [PMID 26079696]; sunitinib [PMID 31533062]; testosterone [PMID 21592394]; trichostatin A [PMID 28542535]; valproic acid [PMID 17292431, 19101580, 25979313].
FKBP1B is in a complex with RYR2.